Atrasentan
Rattus norvegicus, Comparative Toxicogenomics Database, MeSH D000077868

Interactions in context:
- Atrasentan inhibits the reaction [[Desoxycorticosterone co-treated with Sodium Chloride] results in increased expression of BAX protein] (PMID 22431579)
- Atrasentan inhibits the reaction [[Desoxycorticosterone co-treated with Sodium Chloride] results in decreased expression of BCL2 protein] (PMID 22431579)
- Atrasentan inhibits the reaction [EDN1 protein results in increased abundance of Reactive Oxygen Species] (PMID 22431579)
- Atrasentan inhibits the reaction [NG-Nitroarginine Methyl Ester results in increased expression of EDNRA mRNA] (PMID 34102242)
- Atrasentan inhibits the reaction [[19-oxo-11-deoxycorticosterone acetate co-treated with Potassium Chloride co-treated with Sodium Chloride] results in decreased expression of EDNRB mRNA] (PMID 18823320)
- Atrasentan inhibits the reaction [NG-Nitroarginine Methyl Ester results in decreased expression of EDNRB mRNA] (PMID 34102242)
- Atrasentan inhibits the reaction [[Desoxycorticosterone co-treated with Sodium Chloride] results in decreased expression of GPX1 protein] (PMID 22431579)
- Atrasentan inhibits the reaction [[19-oxo-11-deoxycorticosterone acetate co-treated with Potassium Chloride co-treated with Sodium Chloride] results in increased phosphorylation of MAPK1 protein] (PMID 18823320)
- Atrasentan inhibits the reaction [[19-oxo-11-deoxycorticosterone acetate co-treated with Potassium Chloride co-treated with Sodium Chloride] results in increased phosphorylation of MAPK3 protein] (PMID 18823320)
- Atrasentan inhibits the reaction [[19-oxo-11-deoxycorticosterone acetate co-treated with Potassium Chloride co-treated with Sodium Chloride] results in decreased expression of NOS3 protein] (PMID 18823320)
- Atrasentan inhibits the reaction [[19-oxo-11-deoxycorticosterone acetate co-treated with Potassium Chloride co-treated with Sodium Chloride] results in increased phosphorylation of PPP1R12A protein] (PMID 18823320)
- Atrasentan inhibits the reaction [[Desoxycorticosterone co-treated with Sodium Chloride] results in decreased expression of SOD1 protein] (PMID 22431579)
- Atrasentan inhibits the reaction [[Desoxycorticosterone co-treated with Sodium Chloride] results in decreased expression of SOD2 protein] (PMID 22431579)
- Atrasentan inhibits the reaction [[Desoxycorticosterone co-treated with Sodium Chloride] results in increased expression of TP53 protein] (PMID 22431579)

Effects on cell and tissue processes:
- Atrasentan inhibits the reaction [NG-Nitroarginine Methyl Ester results in decreased drinking behavior] (PMID 34102242)
- Atrasentan results in increased drinking behavior (PMID 34102242)
- Atrasentan inhibits the reaction [NG-Nitroarginine Methyl Ester results in increased negative regulation of heart rate], in Heart (PMID 34102242)
- Atrasentan inhibits the reaction [NG-Nitroarginine Methyl Ester results in increased negative regulation of urine volume], in Urine (PMID 34102242)
- Atrasentan inhibits the reaction [NG-Nitroarginine Methyl Ester results in increased positive regulation of systemic arterial blood pressure], in Cardiovascular System (PMID 34102242)
- Atrasentan affects renal potassium excretion, in Urine (PMID 34102242)
